Kcnq5 (MGI:MGI:1924937)
GO-CAM causal activity model. Organism: Mus musculus.

Annotated activities:
- Kcnq5 acts causally upstream of or within potassium ion transport [PMID 15963599]
- Kcnq5 has voltage-gated potassium channel activity [PMID 15963599]